MNXR191798: steroid 21-monooxygenase

Reaction: a reduced flavin (MNXM728238) + 17alpha-hydroxyprogesterone (MNXM730450) + O2 (MNXM735438) = 11-deoxycortisol (MNXM728289) + an oxidized flavin (MNXM729100) + H2O (WATER)
Not balanced or not checked.
Compounds:
- a reduced flavin (MNXM728238; chebi:62787), C12H11N4O2*, charge 0, SMILES [*]N1C2=CC(C)=C(C)C=C2NC2=C1NC(=O)NC2=O
- 17alpha-hydroxyprogesterone (MNXM730450; chebi:17252), C21H30O3, charge 0, SMILES CC(=O)[C@@]1(O)CC[C@H]2[C@@H]3CCC4=CC(=O)CC[C@]4(C)[C@H]3CC[C@@]21C
- O2 (MNXM735438; chebi:15379), O2, charge 0, SMILES O=O
- 11-deoxycortisol (MNXM728289; chebi:28324), C21H30O4, charge 0, SMILES C[C@]12CCC(=O)C=C1CC[C@@H]1[C@@H]2CC[C@@]2(C)[C@H]1CC[C@]2(O)C(=O)CO
- an oxidized flavin (MNXM729100; chebi:60531), C12H8N4O2*, charge -1, SMILES [*]N1C2=CC(C)=C(C)C=C2N=C2C(=O)[N-]C(=O)N=C21
- H2O (WATER; mnx:WATER), H2O, charge 0, SMILES [H]O[H]
EC numbers: 1.14.14.16 (steroid 21-monooxygenase)

The same reaction in each source database:
- MetaCyc RXN66-356: 17-alpha-hydroxyprogesterone + a reduced [NADPH-hemoprotein reductase] + dioxygen => 11-desoxycortisol + an oxidized [NADPH-hemoprotein reductase] + H2O
